Organism: Mus musculus

Ligands in cell-cell communication lists:
- Cxcl1 (Growth-regulated alpha protein): listed by Baccin 2020, Cain 2020, CellChatDB v2, CellTalkDB, LIANA mouse consensus, NicheNet v1, OmniPath ligrecextra, Yuzwa 2016; CXCL signalling; secreted signaling; KEGG: mmu04060; stimulation; Chemokine; secreted ligand; curators' verdict: not expressed; PMID 15133028, 8702798, 9260277, 10188995, 24218476, 8550564, 12628493, 38309677, 1379593, 8940121, 23904157, 16189514, 12964882, 10216072, 22633458, 7592830, 12549928, 10699158, 8662882, 28389721, 9126332, 9195914
- Cxcl2 (C-X-C motif chemokine 2): listed by Baccin 2020, Cain 2020, CellChatDB v2, ConnectomeDB2025, LIANA mouse consensus, NicheNet v1, OmniPath ligrecextra, Yuzwa 2016; CXCL signalling; secreted signaling; KEGG: mmu04060; stimulation; Chemokine; secreted ligand; curators' verdict: not expressed; PMID 9260277, 10188995, 8702798, 24218476, 8550564, 12628493, 38309677, 1379593, 8940121, 23904157, 16189514, 12964882, 10216072, 22633458, 7592830, 12549928, 10699158, 8662882, 28389721, 9126332, 9195914
- Cxcl5 (C-X-C motif chemokine 5): listed by Baccin 2020, Cain 2020, CellChatDB v2, ConnectomeDB2025, LIANA mouse consensus, NicheNet v1, OmniPath ligrecextra, Yuzwa 2016; CXCL signalling; secreted signaling; KEGG: mmu04060; inferred from the human pair; stimulation; Chemokine; secreted ligand; curators' verdict: not expressed; PMID 17197447, 9692902, 8702798, 16189514, 12964882, 22633458, 10593335, 9485196, 10699158, 38339310
- Ppbp: listed by Baccin 2020, Cain 2020, CellTalkDB, NicheNet v1, Yuzwa 2016; Chemokine; secreted ligand; curators' verdict: not expressed; PMID 24335961, 8137938, 8195702, 1427896
- Cxcl3 (C-X-C motif chemokine 3): listed by Cain 2020, CellChatDB v2, Yuzwa 2016; CXCL signalling; secreted signaling; KEGG: mmu04060
- Gnai2 (Guanine nucleotide-binding protein G(i) subunit alpha-2): listed by Cain 2020, LIANA mouse consensus, OmniPath ligrecextra; PMID 8662698, 8903513, 16189514
- Yars1 (Tyrosine--tRNA ligase, cytoplasmic): listed by Cain 2020, Ding 2016, OmniPath ligrecextra; stimulation
- Cxcl15 (C-X-C motif chemokine 15): listed by Cain 2020, Yuzwa 2016
- Agt (Angiotensinogen): listed by NicheNet v1; predicted
- Anxa1 (Annexin A1): listed by NicheNet v1; predicted
- Apln (Apelin): listed by NicheNet v1; predicted
- App (Amyloid-beta precursor protein): listed by NicheNet v1; predicted
- C3 (Complement C3): listed by NicheNet v1; predicted
- Ccl19 (C-C motif chemokine 19): listed by NicheNet v1; predicted
- Ccl20 (C-C motif chemokine 20): listed by NicheNet v1; predicted
- Ccl21a (C-C motif chemokine 21a): listed by NicheNet v1; predicted
- Ccl25 (C-C motif chemokine 25): listed by NicheNet v1; predicted
- Ccl28 (C-C motif chemokine 28): listed by NicheNet v1; predicted
- Ccl5 (C-C motif chemokine 5): listed by NicheNet v1; predicted
- Cort (Cortistatin): listed by NicheNet v1; predicted
- Cxcl10 (C-X-C motif chemokine 10): listed by NicheNet v1; predicted
- Cxcl11 (C-X-C motif chemokine 11): listed by NicheNet v1; predicted
- Cxcl12 (Stromal cell-derived factor 1): listed by NicheNet v1; predicted
- Cxcl13 (C-X-C motif chemokine 13): listed by NicheNet v1; predicted
- Cxcl16 (C-X-C motif chemokine 16): listed by NicheNet v1; predicted
- Cxcl9 (C-X-C motif chemokine 9): listed by NicheNet v1; predicted
- Gal (Galanin peptides): listed by NicheNet v1; predicted
- Gm13306: listed by NicheNet v1; predicted
- Hc: listed by NicheNet v1; predicted
- Hebp1 (Heme-binding protein 1): listed by NicheNet v1; predicted
- Insl5 (Insulin-like peptide INSL5): listed by NicheNet v1; predicted
- Kng1 (Kininogen-1): listed by NicheNet v1; predicted
- Nms (Neuromedin-S): listed by NicheNet v1; predicted
- Nmu (Neuromedin-U): listed by NicheNet v1; predicted
- Npb (Neuropeptide B): listed by NicheNet v1; predicted
- Npw: listed by NicheNet v1; predicted
- Npy (Pro-neuropeptide Y): listed by NicheNet v1; predicted
- Pdyn (Proenkephalin-B): listed by NicheNet v1; predicted
- Penk (Proenkephalin-A): listed by NicheNet v1; predicted
- Pf4 (Platelet factor 4): listed by NicheNet v1; predicted
- Pmch (Pro-MCH): listed by NicheNet v1; predicted
- Pnoc (Prepronociceptin): listed by NicheNet v1; predicted
- Pomc (Pro-opiomelanocortin): listed by NicheNet v1; predicted
- Ppy (Pancreatic polypeptide prohormone): listed by NicheNet v1; predicted
- Psen1 (Presenilin-1): listed by NicheNet v1; predicted
- Pyy (Peptide YY): listed by NicheNet v1; predicted
- Q9EQI5: listed by OmniPath ligrecextra; stimulation; PMID 8702798, 8550564, 16189514, 1427896, 8137938, 22633458, 8195702, 10699158, 24335961, 9126332
- Rln3 (Relaxin-3): listed by NicheNet v1; predicted
- Saa1 (Serum amyloid A-1 protein): listed by NicheNet v1; predicted
- Sst (Somatostatin): listed by NicheNet v1; predicted
- Vasp (Vasodilator-stimulated phosphoprotein): listed by OmniPath ligrecextra; PMID 19435808, 21876773
- Yars: listed by NicheNet v1

Receptor: Cxcr1
Protein name: C-X-C chemokine receptor type 1